# Parathyroid hormone (human) (USAN)
KEGG drug D05364
Also called: Parathyroid hormone (INN); ALX 1-11; Parathormone; PTH; Natpara (TN)

Properties
- Formula: C408H674N126O126S2
- Exact mass: 9418.9648
- Mol weight: 9424.62
- Type: Peptide
- Sequence: H-Ser Val Ser Glu Ile Gln Leu Met His Asn Leu Gly Lys His Leu Asn Ser Met Glu Arg Val Glu Trp Leu Arg Lys Lys Leu Gln Asp Val His Asn Phe Val Ala Leu Gly Ala Pro Leu Ala Pro Arg Asp Ala Gly Ser Gln Arg Pro Arg Lys Lys Glu Asp Asn Val Leu Val Glu Ser His Glu Lys Ser Leu Gly Glu Ala Asp Lys Ala Asp Val Asn Val Leu Thr Lys Ala Lys Ser Gln-OH

Efficacy
- Diagnostic (pseudohypoparathyroidism, hypocalcemia), Osteoporosis agent, Parathyroid hormone receptor agonist

Diseases
- Hypoparathyroidism

Targets
- PTH1R
- PTH2R

Pathways of the targets
- Neuroactive ligand-receptor interaction (hsa04080)
- Parathyroid hormone synthesis, secretion and action (hsa04928)
- Endocrine and other factor-regulated calcium reabsorption (hsa04961)

Networks
- CaSR-PTH signaling (nt06318)

Class
- Hormonal agent
- DG01661  Parathyroid hormone and parathyroid hormone-related protein analog

Classification
- Anatomical Therapeutic Chemical (ATC) classification > H SYSTEMIC HORMONAL PREPARATIONS, EXCL. SEX HORMONES AND INSULINS > H05 CALCIUM HOMEOSTASIS > H05A PARATHYROID HORMONES AND ANALOGUES > H05AA Parathyroid hormones and analogues > H05AA03 Parathyroid hormone
- USP drug classification > Metabolic Bone Disease Agents > Calcium Regulating Hormones > Parathyroid Hormone
- Drug groups > Hormonal agent > DG01661  Parathyroid hormone and parathyroid hormone-related protein analog
- Target-based classification of drugs > G Protein-coupled receptors > Secretin receptor family > Parathyroid hormone > PTH1R
- Target-based classification of drugs > G Protein-coupled receptors > Secretin receptor family > Parathyroid hormone > PTH2R
- New drug approvals in the USA [br08319.html] > New molecular entities and new therapeutic biological products
- New drug approvals in Europe [br08329.html] > European public assessment reports (EPAR) authorised medicine
- New drug approvals in the USA, Europe and Japan [br08328.html] > Approval dates by FDA, EMA and PMDA
- Pharmacogenomic biomarkers [br08341.html] > Polymorphisms and mutations affecting drug response

Comment
- peptide hormone
- Treatment of osteoporosis, as an antiosteoporotic, in the treatment of bone and mineral disease and disorders, bone metabolism regulator, blood calcium regulator
- Same as: C16051
- ATC code: H05AA03
- Product: D05364<US>

Cross-references
- CAS: 68893-82-3
- PubChem: 47207043
